Ortholog: RAT1-interacting protein
KEGG ortholog K14845
Symbol: RAI1, DOM3Z

[Functional classification]
* KEGG Orthology (KO) > Brite Hierarchies > Protein families: genetic information processing > Transcription machinery
* KEGG Orthology (KO) > Brite Hierarchies > Protein families: genetic information processing > Ribosome biogenesis
* Transcription machinery > Eukaryotic type > RNA polymerase II system > Other transcription-related factors > Transcription termination factor
* Ribosome biogenesis > Eukaryotic type > Pre-60S particles > Other pre-60S particles

[Genes in model organisms]
* Homo sapiens (human): DXO
* Mus musculus (house mouse): Dxo
* Drosophila melanogaster (fruit fly): Rai1
* Caenorhabditis elegans (nematode): dom-3, eol-1
* Saccharomyces cerevisiae (budding yeast): RAI1
* Arabidopsis thaliana (thale cress): AT4G17620
* Rattus norvegicus (rat): Dxo
* Danio rerio (zebrafish): dxo
* Schizosaccharomyces pombe (fission yeast): din1
* Oryza sativa japonica (Japanese rice): 9268788

[References]
* Fang F et al. Rat1p and Rai1p function with the nuclear exosome in the processing and degradation of rRNA precursors. RNA 11:1571-8 (2005) doi:10.1261/rna.2900205
